Organism: Phocaeicola vulgatus (strain ATCC 8482 / DSM 1447 / JCM 5826 / CCUG 4940 / NBRC 14291 / NCTC 11154) (Bacteroides vulgatus)

Sub-pathway: N(2)-formyl-N(1)-(5-phospho-D-ribosyl)glycinamide from N(1)-(5-phospho-D-ribosyl)glycinamide (formate route)
Step 1 of 1: Formate-dependent phosphoribosylglycinamide formyltransferase, gene purT (BVU_2768), UniProt A6L404, EC 6.3.1.21
  N(1)-(5-phospho-beta-D-ribosyl)glycinamide + formate + ATP => N(2)-formyl-N(1)-(5-phospho-beta-D-ribosyl)glycinamide + ADP + phosphate + H(+) [RHEA:24829]
  Evidence for the pathway: by sequence model

Pathway: IMP biosynthesis via de novo pathway (purine metabolism) in Phocaeicola vulgatus (strain ATCC 8482 / DSM 1447 / JCM 5826 / CCUG 4940 / NBRC 14291 / NCTC 11154) (Bacteroides vulgatus).
